MNXR186009: reaction in the MetaNetX namespace

Reaction: NADH + 3-KETOACYL-COA = D-3-HYDROXYACYL-COA + NAD(+)
Not balanced or not checked.

The same reaction in each source database:
- ModelSEED rxn44929: NAD + D-3-HYDROXYACYL-COA = NADH + H+ + 3-KETOACYL-COA
